spectinabilin biosynthesis

Organisms with evidence: Streptomyces orinoci, Streptomyces thioluteus
Source: MetaCyc
The source copy stores no step order; order and directions below are inferred from shared metabolites.

Identifier: PWY-8034
Synonyms: neoaureothin biosynthesis
Pathway class: Antibiotic Biosynthesis
Expected taxonomic range: Bacteria
Key reactions: spectinabilin polyketide synthase complex

Reactions in order:
1. 4-aminobenzoate + 2 oxygen + a reduced unknown electron carrier => 4-nitrobenzoate + 2 H2O + an oxidized unknown electron carrier (EC 1.14.99.68; RXN-20202)
   enzyme: 4-aminobenzoate N-oxygenase [Streptomyces orinoci], encoded by norF (B4ER90)
   enzyme: 4-aminobenzoate N-oxygenase [Streptomyces thioluteus], encoded by aurF (Q70KH9); cofactors: binuclear non-heme iron cluster
2. 4-nitrobenzoate + coenzyme A + ATP => 4-nitrobenzoyl-CoA + AMP + diphosphate (EC 6.2.1.M32; RXN-20207)
   enzyme: 4-nitrobenzoate--CoA ligase [Streptomyces thioluteus], encoded by aurE (Q70KI0)
   enzyme: 4-nitrobenzoate–CoA ligase [Streptomyces orinoci], encoded by norE (B4ER89)
3. a holo-[spectinabilin polyketide synthase] + 4-nitrobenzoyl-CoA + 6 (S)-methylmalonyl-CoA + malonyl-CoA + 6 NADPH + 13 H+ => (2Z,4Z,8E,10E,12E,14E)-3,5-dihydroxy-2,4,8,10,12,14-hexamethyl-15-(4-nitrophenyl)pentadeca-2,4,8,10,12,14-hexaenoyl-[spectinabilin polyketide synthase] + 7 CO2 + 8 coenzyme A + 6 NADP+ + 5 H2O (RXN-20234)
   enzyme: spectinabilin polyketide synthase complex [Streptomyces orinoci], encoded by norA (B4ER92), norA' (B4ER95), norB (B4ER96), norC (B4ER97)
   follows step 4
4. (2Z,4Z,8E,10E,12E,14E)-3,5-dihydroxy-2,4,8,10,12,14-hexamethyl-15-(4-nitrophenyl)pentadeca-2,4,8,10,12,14-hexaenoyl-[spectinabilin polyketide synthase] => demethyldeoxyspectinabilin + a holo-[spectinabilin polyketide synthase] (RXN-20236)
   enzyme: spectinabilin polyketide synthase complex [Streptomyces orinoci], encoded by norA (B4ER92), norA' (B4ER95), norB (B4ER96), norC (B4ER97)
5. S-adenosyl-L-methionine + demethyldeoxyspectinabilin => S-adenosyl-L-homocysteine + deoxyspectinabilin + H+ (EC 2.1.1.353; RXN-20237)
   enzyme: demethyldeoxyspectinabilin O-methyltransferase [Streptomyces orinoci], encoded by norI (B4ER98)
6. deoxyspectinabilin + 2 oxygen + 4 reduced ferredoxin [iron-sulfur] cluster + 4 H+ => spectinabilin + 3 H2O + 4 oxidized ferredoxin [iron-sulfur] cluster (EC 1.14.15.37; RXN-20238)
   enzyme: deoxyspetinabilin monooxygenase [Streptomyces orinoci], encoded by norH (B4ER94)

Genes (10): norF, aurF, aurE, norE, norA, norA', norB, norC, norI, norH
